Olfr247 (MGI:MGI:3030081)
Organism: Mus musculus
Type: Gene Ontology causal activity model

Annotated activities:
- Or10u3 acts causally upstream of or within sensory perception of smell [PMID 14611657]
- Or10u3 acts causally upstream of or within G protein-coupled receptor signaling pathway [PMID 14611657]
- Or10u3 has olfactory receptor activity [PMID 14611657]
Other statements:
- Or10u3 (located in membrane) [PMID 14611657]